A human disease entry

## Genes
TBX15 (T-box transcription factor 15)

The disease described above: Cousin syndrome
KEGG disease H00873
Also called: Pelviscapular dysplasia
Category: Congenital malformation

Cousin syndrome arises from errors of morphogenesis. It is characterized by scapular and pelvic hypoplasia along with epiphyseal abnormalities, congenital dwarfism, and facial dysmorphy including cranial, cervical, and auricular malformations. Cousin syndrome is linked to TBX15 insufficiency.

## Classification
Human diseases in ICD-11 classification > 20 Developmental anomalies > Structural developmental anomalies primarily affecting one body system > Structural developmental anomalies of the skeleton > LB9Y  Other specified structural developmental anomalies of the skeleton

## Cross-references
ICD-11: LB9Y
ICD-10: Q87.5
MeSH: C535550
OMIM: 260660

## References
Lausch E et al. TBX15 mutations cause craniofacial dysmorphism, hypoplasia of scapula and pelvis, and short stature in Cousin syndrome. Am J Hum Genet 83:649-55 (2008) doi:10.1016/j.ajhg.2008.10.011
